# Gal-alpha1->3(Fuc-alpha1->2)Gal-beta1->3GlcNAc-beta1->3LacCer
KEGG compound C06130

Properties
- Formula: C57H99N2O32R

Reactions
- Gal-alpha1->3(Fuc-alpha1->2)Gal-beta1->3GlcNAc-beta1->3LacCer + UDP <=> Fuc-alpha1->2Gal-beta1->3GlcNAc-beta1->3Gal-beta1->4Glc-beta1-1'Cer + UDP-alpha-D-galactose (R05107)

Pathways
- Glycosphingolipid biosynthesis - lacto and neolacto series (map00601)
- Metabolic pathways (map01100)

Networks
- Blood group carbohydrate antigen biosynthesis (nt06035)

Comment
- Generic compound in reaction hierarchy
- Same as: G00039

Cross-references
- PubChem: 8387
